Putative membrane protein insertion efficiency factor (yidD, b4557, UniProt P0A8C8)

Organism: Escherichia coli K-12 MG1655
General function: protein transport
Specific function: Could be involved in insertion of integral membrane proteins into the membrane.

Gene Ontology
Function: integral component of plasma membrane; membrane insertase activity; protein insertion into membrane; protein transport